Curated chemical-gene interactions, Comparative Toxicogenomics Database
Organism: Homo sapiens

The compound binds to protein:
- DNMT1, DNMT3A (PMID 31595789)

The compound results in decreased activity of protein:
- VKORC1, VKORC1L1 (PMID 29581108)

Interactions in context:
- the compound inhibits the reaction [VKORC1 protein results in increased reduction of Vitamin K 1] (PMID 29581108)
- the compound inhibits the reaction [VKORC1L1 protein results in increased reduction of Vitamin K 1] (PMID 29581108)

Compound: bromfenacoum (MeSH C013418)
